A KEGG ortholog group

## Pathways
* Hormone signaling (map04081)
* Phagosome (map04145)
* Efferocytosis (map04148)
* PI3K-Akt signaling pathway (map04151)
* Focal adhesion (map04510)
* ECM-receptor interaction (map04512)
* Cell adhesion molecules (map04514)
* Integrin signaling (map04518)
* Regulation of actin cytoskeleton (map04810)
* Cytoskeleton in muscle cells (map04820)
* Thyroid hormone signaling pathway (map04919)
* Human cytomegalovirus infection (map05163)
* Human papillomavirus infection (map05165)
* Pathways in cancer (map05200)
* Proteoglycans in cancer (map05205)
* Small cell lung cancer (map05222)
* Hypertrophic cardiomyopathy (map05410)
* Arrhythmogenic right ventricular cardiomyopathy (map05412)
* Dilated cardiomyopathy (map05414)
* Fluid shear stress and atherosclerosis (map05418)

## Diseases
* Immune dysregulation, neurodevelopmental defects, and colitis (H03013)

## Functional classification
* KEGG Orthology (KO) > Brite Hierarchies > Protein families: genetic information processing > Membrane trafficking
* KEGG Orthology (KO) > Brite Hierarchies > Protein families: signaling and cellular processes > Exosome
* KEGG Orthology (KO) > Brite Hierarchies > Protein families: signaling and cellular processes > Cell adhesion molecules
* KEGG Orthology (KO) > Brite Hierarchies > Protein families: signaling and cellular processes > CD molecules
* Membrane trafficking > Endocytosis > Phagocytosis > Integrins (complement receptors)
* Exosome > Exosomal proteins > Exosomal proteins of haemopoietic cells  (B-cell, T-cell, DC-cell, reticulocyte, and mast cell)
* Exosome > Exosomal proteins > Exosomal proteins of epithelial cells
* Cell adhesion molecules > Integrins > Integrin alpha subunits
* CD molecules > Proteins

This ortholog is integrin alpha V.
KEGG ortholog K06487
Symbol: ITGAV, CD51

## Genes in model organisms
* Homo sapiens (human): ITGAV
* Mus musculus (house mouse): Itgav
* Rattus norvegicus (rat): Itgav
* Danio rerio (zebrafish): itgav

## References
* Suzuki S et al. Amino acid sequence of the vitronectin receptor alpha subunit and comparative expression of adhesion receptor mRNAs. J Biol Chem 262:14080-5 (1987) PMID:2443500
* Lyle C and McCormick F. Integrin alphavbeta5 is a primary receptor for adenovirus in CAR-negative cells. Virol J 7:148 (2010) doi:10.1186/1743-422X-7-148
